Molecular pathways of ammonium assimilation in bacteria
The Role of Plant Growth-Promoting Bacteria in Soil Restoration: A Strategy to Promote Agricultural Sustainability. Mario Maciel-Rodríguez, et al. Microorganisms. 2025 Aug;13(8). PMC12388772, F3

Molecular pathways of ammonium assimilation in bacteria. Ammonium (NH4+) is assimilated into glutamate via two main enzymatic pathways. The GDH (glutamate dehydrogenase) pathway catalyzes the reductive amination of 2-oxoglutarate to produce glutamate using NADPH. This route predominates under high ammonium availability and low energy/carbon conditions. Alternatively, the GS-GOGAT (glutamine synthetase–glutamate synthase) pathway is the primary mechanism under low ammonium concentrations. It involves the ATP-dependent conversion of glutamate into glutamine by GS, followed by the transfer of the amide group from glutamine to 2-oxoglutarate by GOGAT, forming two molecules of glutamate. This pathway provides a higher affinity for ammonium and is more energy-intensive, contributing significantly to nitrogen assimilation under nutrient-limited conditions
